UHRF1: pathway-derived functional interactions
Reactome functional interaction network. Organism: Homo sapiens.

- UHRF1 is acted on by [expression control] CEBPA, E2F1.
- UHRF1 is functionally linked, without direction, to [same complex, shared input] DNMT1, DPPA3, H3-3A, H3C1, H3C15, H4C1.